L-methionine biosynthesis via de novo pathway in Caulobacter vibrioides (strain NA1000 / CB15N) (Caulobacter crescentus)

Class: Amino-acid biosynthesis

Sub-pathway: O-acetyl-L-homoserine from L-homoserine
Step 1 of 1: Homoserine O-acetyltransferase, gene metXA (CCNA_00559), UniProt B8GZZ0, EC 2.3.1.31
  L-homoserine + acetyl-CoA = O-acetyl-L-homoserine + CoA [RHEA:13701]
  Location: Cytoplasm
  Function: Transfers an acetyl group from acetyl-CoA to L-homoserine, forming acetyl-L-homoserine.
  Evidence for the pathway: by sequence model
